Reaction: 2,3-Dehydro-gibberellin A9 = gibberellin A7
Not balanced or not checked.
Compounds:
- 2,3-Dehydro-gibberellin A9 (MNXM1364216; keggC:C11866), C19H22O4, charge 0, SMILES C=C1C[C@]23C[C@H]1CC[C@H]2[C@@]12CC=C[C@](C)(C(=O)O1)[C@H]2[C@@H]3C(=O)O
- gibberellin A7 (MNXM1364249; chebi:32903), C19H22O5, charge 0, SMILES C=C1C[C@]23C[C@H]1CC[C@H]2[C@@]12C=C[C@H](O)[C@](C)(C(=O)O1)[C@H]2[C@@H]3C(=O)O

The same reaction in each source database:
- KEGG: 2,3-Dehydro-gibberellin A9 <=> Gibberellin A7
- ModelSEED: 2,3-Dehydro-gibberellin A9 = Gibberellin A7

Names: R06350
EC numbers: 1.14.11.-
Source identifiers: KEGG R06350, ModelSEED rxn04223
MetaNetX MNXR149532
